Cardiolipin synthase C (clsC, b1046, UniProt P75919) (part 3 of 4)

Organism: Escherichia coli K-12 MG1655

Pathways
phospholipid biosynthesis CL(16:1(9Z)/15:0cyclo/16:1(9Z)/19:0cycv8c) (PW001456); phospholipid biosynthesis CL(16:1(9Z)/15:0cyclo/17:0cycw7c/15:0cyclo) (PW001457); phospholipid biosynthesis CL(16:1(9Z)/15:0cyclo/17:0cycw7c/16:1(9Z)) (PW001458); phospholipid biosynthesis CL(16:1(9Z)/15:0cyclo/17:0cycw7c/17:0cycw7c) (PW001459); phospholipid biosynthesis CL(16:1(9Z)/15:0cyclo/18:1(9Z)/15:0cyclo) (PW001460); phospholipid biosynthesis CL(16:1(9Z)/15:0cyclo/18:1(9Z)/16:1(9Z)) (PW001461); phospholipid biosynthesis CL(16:1(9Z)/15:0cyclo/18:1(9Z)/18:1(9Z)) (PW001462); phospholipid biosynthesis CL(16:1(9Z)/15:0cyclo/19:0cycv8c/15:0cyclo) (PW001463); phospholipid biosynthesis CL(16:1(9Z)/15:0cyclo/19:0cycv8c/16:1(9Z)) (PW001468); phospholipid biosynthesis CL(16:1(9Z)/15:0cyclo/19:0cycv8c/19:0cycv8c) (PW001469); phospholipid biosynthesis CL(16:1(9Z)/16:0/14:0/14:0) (PW001470); phospholipid biosynthesis CL(16:1(9Z)/16:0/14:0/16:0) (PW001471); phospholipid biosynthesis CL(16:1(9Z)/16:0/14:0/16:1(9Z)) (PW001472); phospholipid biosynthesis CL(16:1(9Z)/16:0/16:0/14:0) (PW001477); phospholipid biosynthesis CL(16:1(9Z)/16:0/16:0/17:0cycw7c) (PW001478); phospholipid biosynthesis CL(16:1(9Z)/16:0/16:0/18:1(9Z)) (PW001479); phospholipid biosynthesis CL(16:1(9Z)/16:0/16:0/19:0cycv8c) (PW001480); phospholipid biosynthesis CL(16:1(9Z)/16:0/16:1(9Z)/14:0) (PW001481); phospholipid biosynthesis CL(16:1(9Z)/16:0/16:1(9Z)/16:0) (PW001486); phospholipid biosynthesis CL(16:1(9Z)/16:0/16:1(9Z)/16:1(9Z)) (PW001487); phospholipid biosynthesis CL(16:1(9Z)/16:0/16:1(9Z)/17:0cycw7c) (PW001488); phospholipid biosynthesis CL(16:1(9Z)/16:0/16:1(9Z)/18:1(9Z)) (PW001489); phospholipid biosynthesis CL(16:1(9Z)/16:0/16:1(9Z)/19:0cycv8c) (PW001490); phospholipid biosynthesis CL(16:1(9Z)/16:0/17:0cycw7c/16:0) (PW001491); phospholipid biosynthesis CL(16:1(9Z)/16:0/17:0cycw7c/16:1(9Z)) (PW001496); phospholipid biosynthesis CL(16:1(9Z)/16:0/17:0cycw7c/17:0cycw7c) (PW001497); phospholipid biosynthesis CL(16:1(9Z)/16:0/18:1(9Z)/16:0) (PW001501); phospholipid biosynthesis CL(16:1(9Z)/16:0/18:1(9Z)/16:1(9Z)) (PW001503); phospholipid biosynthesis CL(16:1(9Z)/16:0/18:1(9Z)/18:1(9Z)) (PW001504); phospholipid biosynthesis CL(16:1(9Z)/16:0/19:0cycv8c/16:0) (PW001505); phospholipid biosynthesis CL(16:1(9Z)/16:0/19:0cycv8c/16:1(9Z)) (PW001508); phospholipid biosynthesis CL(16:1(9Z)/16:0/19:0cycv8c/19:0cycv8c) (PW001509); phospholipid biosynthesis CL(16:1(9Z)/16:1(9Z)/14:0/14:0) (PW001510); phospholipid biosynthesis CL(16:1(9Z)/16:1(9Z)/14:0/15:0cyclo) (PW001511); phospholipid biosynthesis CL(16:1(9Z)/16:1(9Z)/14:0/16:0) (PW001512); phospholipid biosynthesis CL(16:1(9Z)/16:1(9Z)/14:0/16:1(9Z)) (PW001513); phospholipid biosynthesis CL(16:1(9Z)/16:1(9Z)/14:0/17:0cycw7c) (PW001520); phospholipid biosynthesis CL(16:1(9Z)/16:1(9Z)/14:0/18:1(9Z)) (PW001521); phospholipid biosynthesis CL(16:1(9Z)/16:1(9Z)/14:0/19:0cycv8c) (PW001522); phospholipid biosynthesis CL(16:1(9Z)/16:1(9Z)/16:1(9Z)/14:0) (PW001523); phospholipid biosynthesis CL(16:1(9Z)/16:1(9Z)/16:1(9Z)/17:0cycw7c) (PW001524); phospholipid biosynthesis CL(16:1(9Z)/16:1(9Z)/16:1(9Z)/18:1(9Z)) (PW001525); phospholipid biosynthesis CL(16:1(9Z)/16:1(9Z)/16:1(9Z)/19:0cycv8c) (PW001526); phospholipid biosynthesis CL(16:1(9Z)/16:1(9Z)/17:0cycw7c/14:0) (PW001535); phospholipid biosynthesis CL(16:1(9Z)/16:1(9Z)/17:0cycw7c/15:0cyclo) (PW001536); phospholipid biosynthesis CL(16:1(9Z)/16:1(9Z)/17:0cycw7c/16:0) (PW001537); phospholipid biosynthesis CL(16:1(9Z)/16:1(9Z)/17:0cycw7c/16:1(9Z)) (PW001538); phospholipid biosynthesis CL(16:1(9Z)/16:1(9Z)/17:0cycw7c/17:0cycw7c) (PW001539); phospholipid biosynthesis CL(16:1(9Z)/16:1(9Z)/17:0cycw7c/18:1(9Z)) (PW001542); phospholipid biosynthesis CL(16:1(9Z)/16:1(9Z)/17:0cycw7c/19:0cycv8c) (PW001543); phospholipid biosynthesis CL(16:1(9Z)/16:1(9Z)/18:1(9Z)/14:0) (PW001544); phospholipid biosynthesis CL(16:1(9Z)/16:1(9Z)/18:1(9Z)/15:0cyclo) (PW001545); phospholipid biosynthesis CL(16:1(9Z)/16:1(9Z)/18:1(9Z)/16:0) (PW001546); phospholipid biosynthesis CL(16:1(9Z)/16:1(9Z)/18:1(9Z)/16:1(9Z)) (PW001547); phospholipid biosynthesis CL(16:1(9Z)/16:1(9Z)/18:1(9Z)/17:0cycw7c) (PW001548); phospholipid biosynthesis CL(16:1(9Z)/16:1(9Z)/18:1(9Z)/18:1(9Z)) (PW001549); phospholipid biosynthesis CL(16:1(9Z)/16:1(9Z)/18:1(9Z)/19:0cycv8c) (PW001550); phospholipid biosynthesis CL(16:1(9Z)/16:1(9Z)/19:0cycv8c/14:0) (PW001551); phospholipid biosynthesis CL(16:1(9Z)/16:1(9Z)/19:0cycv8c/15:0cyclo) (PW001552); phospholipid biosynthesis CL(16:1(9Z)/16:1(9Z)/19:0cycv8c/16:0) (PW001553); phospholipid biosynthesis CL(16:1(9Z)/16:1(9Z)/19:0cycv8c/16:1(9Z)) (PW001554); phospholipid biosynthesis CL(16:1(9Z)/16:1(9Z)/19:0cycv8c/17:0cycw7c) (PW001555); phospholipid biosynthesis CL(16:1(9Z)/16:1(9Z)/19:0cycv8c/18:1(9Z)) (PW001556); phospholipid biosynthesis CL(16:1(9Z)/16:1(9Z)/19:0cycv8c/19:0cycv8c) (PW001557); phospholipid biosynthesis CL(16:1(9Z)/17:0cycw7c/14:0/16:1(9Z)) (PW001558); phospholipid biosynthesis CL(16:1(9Z)/17:0cycw7c/14:0/17:0cycw7c) (PW001559); phospholipid biosynthesis CL(16:1(9Z)/17:0cycw7c/16:1(9Z)/14:0) (PW001560); phospholipid biosynthesis CL(16:1(9Z)/17:0cycw7c/16:1(9Z)/17:0cycw7c) (PW001561); phospholipid biosynthesis CL(16:1(9Z)/17:0cycw7c/17:0cycw7c/14:0) (PW001562); phospholipid biosynthesis CL(16:1(9Z)/17:0cycw7c/17:0cycw7c/16:1(9Z)) (PW001563); phospholipid biosynthesis CL(16:1(9Z)/17:0cycw7c/17:0cycw7c/17:0cycw7c) (PW001564); phospholipid biosynthesis CL(16:1(9Z)/17:0cycw7c/17:0cycw7c/18:1(9Z)) (PW001565); phospholipid biosynthesis CL(16:1(9Z)/17:0cycw7c/17:0cycw7c/19:0cycv8c) (PW001566); phospholipid biosynthesis CL(16:1(9Z)/17:0cycw7c/18:1(9Z)/17:0cycw7c) (PW001567); phospholipid biosynthesis CL(16:1(9Z)/17:0cycw7c/18:1(9Z)/18:1(9Z)) (PW001568); phospholipid biosynthesis CL(16:1(9Z)/17:0cycw7c/19:0cycv8c/17:0cycw7c) (PW001569); phospholipid biosynthesis CL(16:1(9Z)/17:0cycw7c/19:0cycv8c/19:0cycv8c) (PW001570); phospholipid biosynthesis CL(16:1(9Z)/18:1(9Z)/14:0/14:0) (PW001571); phospholipid biosynthesis CL(16:1(9Z)/18:1(9Z)/14:0/16:1(9Z)) (PW001572); phospholipid biosynthesis CL(16:1(9Z)/18:1(9Z)/14:0/18:1(9Z)) (PW001573); phospholipid biosynthesis CL(16:1(9Z)/18:1(9Z)/16:1(9Z)/14:0) (PW001574); phospholipid biosynthesis CL(16:1(9Z)/18:1(9Z)/16:1(9Z)/17:0cycw7c) (PW001575); phospholipid biosynthesis CL(16:1(9Z)/18:1(9Z)/16:1(9Z)/18:1(9Z)) (PW001576); phospholipid biosynthesis CL(16:1(9Z)/18:1(9Z)/16:1(9Z)/19:0cycv8c) (PW001589); phospholipid biosynthesis CL(16:1(9Z)/18:1(9Z)/17:0cycw7c/16:1(9Z)) (PW001590); phospholipid biosynthesis CL(16:1(9Z)/18:1(9Z)/17:0cycw7c/17:0cycw7c) (PW001591); phospholipid biosynthesis CL(16:1(9Z)/18:1(9Z)/17:0cycw7c/18:1(9Z)) (PW001592); phospholipid biosynthesis CL(16:1(9Z)/18:1(9Z)/18:1(9Z)/14:0) (PW001593); phospholipid biosynthesis CL(16:1(9Z)/18:1(9Z)/18:1(9Z)/16:1(9Z)) (PW001602); phospholipid biosynthesis CL(16:1(9Z)/18:1(9Z)/18:1(9Z)/17:0cycw7c) (PW001603); phospholipid biosynthesis CL(16:1(9Z)/18:1(9Z)/18:1(9Z)/18:1(9Z)) (PW001604); phospholipid biosynthesis CL(16:1(9Z)/18:1(9Z)/18:1(9Z)/19:0cycv8c) (PW001605); phospholipid biosynthesis CL(16:1(9Z)/18:1(9Z)/19:0cycv8c/16:1(9Z)) (PW001606); phospholipid biosynthesis CL(16:1(9Z)/18:1(9Z)/19:0cycv8c/18:1(9Z)) (PW001611); phospholipid biosynthesis CL(16:1(9Z)/18:1(9Z)/19:0cycv8c/19:0cycv8c) (PW001614); phospholipid biosynthesis CL(16:1(9Z)/19:0cycv8c/14:0/14:0) (PW001615); phospholipid biosynthesis CL(16:1(9Z)/19:0cycv8c/14:0/16:1(9Z)) (PW001616); phospholipid biosynthesis CL(16:1(9Z)/19:0cycv8c/14:0/19:0cycv8c) (PW001617); phospholipid biosynthesis CL(16:1(9Z)/19:0cycv8c/16:1(9Z)/14:0) (PW001624); phospholipid biosynthesis CL(16:1(9Z)/19:0cycv8c/16:1(9Z)/17:0cycw7c) (PW001625); phospholipid biosynthesis CL(16:1(9Z)/19:0cycv8c/16:1(9Z)/19:0cycv8c) (PW001626); phospholipid biosynthesis CL(16:1(9Z)/19:0cycv8c/17:0cycw7c/16:1(9Z)) (PW001627); phospholipid biosynthesis CL(16:1(9Z)/19:0cycv8c/17:0cycw7c/17:0cycw7c) (PW001628); phospholipid biosynthesis CL(16:1(9Z)/19:0cycv8c/17:0cycw7c/19:0cycv8c) (PW001631); phospholipid biosynthesis CL(16:1(9Z)/19:0cycv8c/18:1(9Z)/18:1(9Z)) (PW001636); phospholipid biosynthesis CL(16:1(9Z)/19:0cycv8c/18:1(9Z)/19:0cycv8c) (PW001637); phospholipid biosynthesis CL(16:1(9Z)/19:0cycv8c/19:0cycv8c/14:0) (PW001639); phospholipid biosynthesis CL(16:1(9Z)/19:0cycv8c/19:0cycv8c/16:1(9Z)) (PW001641); phospholipid biosynthesis CL(16:1(9Z)/19:0cycv8c/19:0cycv8c/17:0cycw7c) (PW001642); phospholipid biosynthesis CL(16:1(9Z)/19:0cycv8c/19:0cycv8c/18:1(9Z)) (PW001643); phospholipid biosynthesis CL(17:0cycw7c/15:0cyclo/14:0/14:0) (PW001650); phospholipid biosynthesis CL(17:0cycw7c/15:0cyclo/14:0/17:0cycw7c) (PW001651); phospholipid biosynthesis CL(17:0cycw7c/15:0cyclo/16:0/17:0cycw7c) (PW001652); phospholipid biosynthesis CL(17:0cycw7c/15:0cyclo/16:1(9Z)/17:0cycw7c) (PW001653); phospholipid biosynthesis CL(17:0cycw7c/15:0cyclo/17:0cycw7c/14:0) (PW001654); phospholipid biosynthesis CL(17:0cycw7c/15:0cyclo/17:0cycw7c/15:0cyclo) (PW001655); phospholipid biosynthesis CL(17:0cycw7c/15:0cyclo/17:0cycw7c/16:0) (PW001656); phospholipid biosynthesis CL(17:0cycw7c/15:0cyclo/17:0cycw7c/16:1(9Z)) (PW001657); phospholipid biosynthesis CL(17:0cycw7c/15:0cyclo/17:0cycw7c/17:0cycw7c) (PW001658); phospholipid biosynthesis CL(17:0cycw7c/15:0cyclo/17:0cycw7c/18:1(9Z)) (PW001659); phospholipid biosynthesis CL(17:0cycw7c/15:0cyclo/17:0cycw7c/19:0cycv8c) (PW001660); phospholipid biosynthesis CL(17:0cycw7c/15:0cyclo/18:1(9Z)/17:0cycw7c) (PW001661); phospholipid biosynthesis CL(17:0cycw7c/15:0cyclo/19:0cycv8c/17:0cycw7c) (PW001662); phospholipid biosynthesis CL(17:0cycw7c/16:0/14:0/16:0) (PW001663); phospholipid biosynthesis CL(17:0cycw7c/16:0/14:0/17:0cycw7c) (PW001674); phospholipid biosynthesis CL(17:0cycw7c/16:0/16:0/14:0) (PW001675); phospholipid biosynthesis CL(17:0cycw7c/16:0/16:0/17:0cycw7c) (PW001676); phospholipid biosynthesis CL(17:0cycw7c/16:0/16:1(9Z)/17:0cycw7c) (PW001677); phospholipid biosynthesis CL(17:0cycw7c/16:0/17:0cycw7c/14:0) (PW001678); phospholipid biosynthesis CL(17:0cycw7c/16:0/17:0cycw7c/16:0) (PW001681); phospholipid biosynthesis CL(17:0cycw7c/16:0/17:0cycw7c/16:1(9Z)) (PW001682); phospholipid biosynthesis CL(17:0cycw7c/16:0/17:0cycw7c/17:0cycw7c) (PW001683); phospholipid biosynthesis CL(17:0cycw7c/16:0/17:0cycw7c/18:1(9Z)) (PW001684); phospholipid biosynthesis CL(17:0cycw7c/16:0/17:0cycw7c/19:0cycv8c) (PW001689); phospholipid biosynthesis CL(17:0cycw7c/16:0/18:1(9Z)/17:0cycw7c) (PW001690); phospholipid biosynthesis CL(17:0cycw7c/16:0/19:0cycv8c/17:0cycw7c) (PW001691); phospholipid biosynthesis CL(17:0cycw7c/16:1(9Z)/14:0/16:1(9Z)) (PW001693); phospholipid biosynthesis I (18:0, 18:0) (PW001001); phospholipid biosynthesis I (CL(18:2(9Z,12Z)/18:2(9Z,12Z)/18:2(9Z,12Z)/18:2(9Z,12Z)) ) (PW001025); phospholipid biosynthesisCL(16:0/16:1(9Z)/16:1(9Z)/19:0cycv8c) (PW001314); phospholipid biosynthesisCL(16:1(9Z)/15:0cyclo/16:1(9Z)/17:0cycw7c) (PW001454)

Reactions
an L-1-phosphatidyl-glycerol  + an L-1-phosphatidylserine => Ethanolamine + a cardiolipin
an L-1-phosphatidyl-glycerol  + an L-1-phosphatidylethanolamine => a cardiolipin + Ethanolamine
PE(P-18:1(11Z)/16:1(9Z)) + PG(18:1(11Z)/16:1(9Z)) => Ethanolamine + a cardiolipin
PG(18:2(9Z,12Z)/18:2(9Z,12Z)) + PE(22:5(7Z,10Z,13Z,16Z,19Z)/18:2(9Z,12Z)) => CL(22:5(7Z,10Z,13Z,16Z,19Z)/18:2(9Z,12Z)/18:2(9Z,12Z)/18:1(9Z)) + Ethanolamine
PE(18:1(9Z)/18:0) + PG(18:1(9Z)/18:1(9Z)) => Ethanolamine + CL(18:1(9Z)/18:1(9Z)/19:0cycv8c/18:1(9Z))
PE(14:0/16:0) + PG(14:0/14:0) => Ethanolamine + CL(14:0/16:0/14:0/14:0)

Metabolites
Carbon dioxide; CL(10:0(3-OH)/17:0cycw7c/14:0/14:0); CL(10:0/17:0cycw7c/14:0/14:0); CL(12:0(3-OH)/12:0(3-OH)/12:0/12:0); CL(12:0(3-OH)/12:0/12:0/12:0); CL(12:0(3-OH)/17:0cycw7c/12:0/12:0); CL(12:0/12:0(3-OH)/12:0/12:0); CL(12:0/17:0cycw7c/12:0/12:0); CL(14:0(3-OH)/14:0(3-OH)/14:0/14:0); CL(14:0(3-OH)/14:0/14:0/14:0); CL(14:0(3-OH)/16:0/16:0/16:0); CL(14:0(3-OH)/16:1(9Z)/14:0/14:0); CL(14:0(3-OH)/17:0cycw7c/14:0/14:0); CL(14:0/14:0(3-OH)/14:0/14:0); CL(14:0/15:0cyclo/14:0/17:0cycw7c); CL(14:0/15:0cyclo/17:0cycw7c/14:0); CL(14:0/16:0/14:0/16:0); CL(14:0/16:0/14:0/16:1(9Z)); CL(14:0/16:0/14:0/18:1(9Z)); CL(14:0/16:0/14:0/19:0cycv8c); CL(14:0/16:0/16:1(9Z)/14:0); CL(14:0/16:0/18:1(9Z)/14:0); CL(14:0/16:0/19:0cycv8c/14:0); CL(14:0/16:1(9Z)/14:0/16:1(9Z)); CL(14:0/16:1(9Z)/14:0/18:1(9Z)); CL(14:0/16:1(9Z)/14:0/19:0cycv8c); CL(14:0/16:1(9Z)/18:1(9Z)/14:0); CL(14:0/16:1(9Z)/19:0cycv8c/14:0); CL(14:0/18:1(9Z)/14:0/14:0); CL(14:0/18:1(9Z)/14:0/17:0cycw7c); CL(14:0/18:1(9Z)/14:0/18:1(9Z)); CL(14:0/18:1(9Z)/14:0/19:0cycv8c); CL(14:0/18:1(9Z)/17:0cycw7c/14:0); CL(14:0/18:1(9Z)/19:0cycv8c/14:0); CL(14:0/19:0cycv8c/14:0/17:0cycw7c); CL(14:0/19:0cycv8c/14:0/19:0cycv8c); CL(14:0/19:0cycv8c/17:0cycw7c/14:0); CL(15:0/14:0(3-OH)/14:0/14:0); CL(15:0cyclo/14:0/14:0/17:0cycw7c); CL(15:0cyclo/14:0/16:1(9Z)/16:1(9Z)); CL(15:0cyclo/14:0/17:0cycw7c/14:0); CL(15:0cyclo/14:0/17:0cycw7c/17:0cycw7c); CL(15:0cyclo/14:0/18:1(9Z)/18:1(9Z)); CL(15:0cyclo/14:0/19:0cycv8c/19:0cycv8c); CL(15:0cyclo/15:0cyclo/14:0/16:0); CL(15:0cyclo/15:0cyclo/14:0/16:1(9Z)); CL(15:0cyclo/15:0cyclo/14:0/18:1(9Z)); CL(15:0cyclo/15:0cyclo/14:0/19:0cycv8c); CL(15:0cyclo/15:0cyclo/15:0cyclo/18:1(9Z)); CL(15:0cyclo/15:0cyclo/15:0cyclo/19:0cycv8c); CL(15:0cyclo/15:0cyclo/16:0/14:0); CL(15:0cyclo/15:0cyclo/16:0/16:1(9Z)); CL(15:0cyclo/15:0cyclo/16:0/17:0cycw7c); CL(15:0cyclo/15:0cyclo/16:0/18:1(9Z)); CL(15:0cyclo/15:0cyclo/16:0/19:0cycv8c); CL(15:0cyclo/15:0cyclo/16:1(9Z)/14:0); CL(15:0cyclo/15:0cyclo/16:1(9Z)/16:0); CL(15:0cyclo/15:0cyclo/16:1(9Z)/16:1(9Z)); CL(15:0cyclo/15:0cyclo/16:1(9Z)/17:0cycw7c); CL(15:0cyclo/15:0cyclo/16:1(9Z)/18:1(9Z)); CL(15:0cyclo/15:0cyclo/16:1(9Z)/19:0cycv8c); CL(15:0cyclo/15:0cyclo/17:0cycw7c/16:0); CL(15:0cyclo/15:0cyclo/17:0cycw7c/16:1(9Z)); CL(15:0cyclo/15:0cyclo/17:0cycw7c/17:0cycw7c); CL(15:0cyclo/15:0cyclo/17:0cycw7c/18:1(9Z)); CL(15:0cyclo/15:0cyclo/17:0cycw7c/19:0cycv8c); CL(15:0cyclo/15:0cyclo/18:1(9Z)/14:0); CL(15:0cyclo/15:0cyclo/18:1(9Z)/15:0cyclo); CL(15:0cyclo/15:0cyclo/18:1(9Z)/16:0); CL(15:0cyclo/15:0cyclo/18:1(9Z)/16:1(9Z)); CL(15:0cyclo/15:0cyclo/18:1(9Z)/17:0cycw7c); CL(15:0cyclo/15:0cyclo/18:1(9Z)/18:1(9Z)); CL(15:0cyclo/15:0cyclo/18:1(9Z)/19:0cycv8c); CL(15:0cyclo/15:0cyclo/19:0cycv8c/14:0); CL(15:0cyclo/15:0cyclo/19:0cycv8c/15:0cyclo); CL(15:0cyclo/15:0cyclo/19:0cycv8c/16:0); CL(15:0cyclo/15:0cyclo/19:0cycv8c/16:1(9Z)); CL(15:0cyclo/15:0cyclo/19:0cycv8c/17:0cycw7c); CL(15:0cyclo/15:0cyclo/19:0cycv8c/18:1(9Z)); CL(15:0cyclo/15:0cyclo/19:0cycv8c/19:0cycv8c); CL(15:0cyclo/16:0/14:0/15:0cyclo); CL(15:0cyclo/16:0/15:0cyclo/14:0); CL(15:0cyclo/16:0/15:0cyclo/16:1(9Z)); CL(15:0cyclo/16:0/15:0cyclo/17:0cycw7c); CL(15:0cyclo/16:0/15:0cyclo/18:1(9Z)); CL(15:0cyclo/16:0/15:0cyclo/19:0cycv8c); CL(15:0cyclo/16:0/16:0/16:0); CL(15:0cyclo/16:0/16:0/16:1(9Z)); CL(15:0cyclo/16:0/16:0/17:0cycw7c); CL(15:0cyclo/16:0/16:0/18:1(9Z)); CL(15:0cyclo/16:0/16:0/19:0cycv8c); CL(15:0cyclo/16:0/16:1(9Z)/15:0cyclo); CL(15:0cyclo/16:0/16:1(9Z)/16:0); CL(15:0cyclo/16:0/16:1(9Z)/16:1(9Z)); CL(15:0cyclo/16:0/17:0cycw7c/15:0cyclo); CL(15:0cyclo/16:0/17:0cycw7c/16:0); CL(15:0cyclo/16:0/17:0cycw7c/17:0cycw7c); CL(15:0cyclo/16:0/18:1(9Z)/15:0cyclo); CL(15:0cyclo/16:0/18:1(9Z)/16:0); CL(15:0cyclo/16:0/18:1(9Z)/18:1(9Z)); CL(15:0cyclo/16:0/19:0cycv8c/15:0cyclo); CL(15:0cyclo/16:0/19:0cycv8c/16:0); CL(15:0cyclo/16:0/19:0cycv8c/19:0cycv8c); CL(15:0cyclo/16:1(9Z)/14:0/15:0cyclo); CL(15:0cyclo/16:1(9Z)/14:0/16:1(9Z)); CL(15:0cyclo/16:1(9Z)/15:0cyclo/14:0); CL(15:0cyclo/16:1(9Z)/15:0cyclo/16:1(9Z)); CL(15:0cyclo/16:1(9Z)/15:0cyclo/17:0cycw7c); CL(15:0cyclo/16:1(9Z)/15:0cyclo/18:1(9Z)); CL(15:0cyclo/16:1(9Z)/15:0cyclo/19:0cycv8c); CL(15:0cyclo/16:1(9Z)/16:0/16:0); CL(15:0cyclo/16:1(9Z)/16:0/16:1(9Z)); CL(15:0cyclo/16:1(9Z)/16:1(9Z)/14:0); CL(15:0cyclo/16:1(9Z)/16:1(9Z)/15:0cyclo); CL(15:0cyclo/16:1(9Z)/16:1(9Z)/16:0); CL(15:0cyclo/16:1(9Z)/16:1(9Z)/16:1(9Z)); CL(15:0cyclo/16:1(9Z)/16:1(9Z)/17:0cycw7c); CL(15:0cyclo/16:1(9Z)/16:1(9Z)/18:1(9Z)); CL(15:0cyclo/16:1(9Z)/16:1(9Z)/19:0cycv8c); CL(15:0cyclo/16:1(9Z)/17:0cycw7c/15:0cyclo); CL(15:0cyclo/16:1(9Z)/17:0cycw7c/16:1(9Z)); CL(15:0cyclo/16:1(9Z)/17:0cycw7c/17:0cycw7c); CL(15:0cyclo/16:1(9Z)/18:1(9Z)/15:0cyclo); CL(15:0cyclo/16:1(9Z)/18:1(9Z)/16:1(9Z)); CL(15:0cyclo/16:1(9Z)/18:1(9Z)/18:1(9Z)); CL(15:0cyclo/16:1(9Z)/19:0cycv8c/15:0cyclo); CL(15:0cyclo/16:1(9Z)/19:0cycv8c/16:1(9Z)); CL(15:0cyclo/16:1(9Z)/19:0cycv8c/19:0cycv8c); CL(15:0cyclo/17:0cycw7c/14:0/14:0); CL(15:0cyclo/17:0cycw7c/14:0/17:0cycw7c); CL(15:0cyclo/17:0cycw7c/15:0cyclo/17:0cycw7c); CL(15:0cyclo/17:0cycw7c/16:0/16:0); CL(15:0cyclo/17:0cycw7c/16:0/17:0cycw7c); CL(15:0cyclo/17:0cycw7c/16:1(9Z)/16:1(9Z)); CL(15:0cyclo/17:0cycw7c/16:1(9Z)/17:0cycw7c); CL(15:0cyclo/17:0cycw7c/17:0cycw7c/14:0); CL(15:0cyclo/17:0cycw7c/17:0cycw7c/15:0cyclo); CL(15:0cyclo/17:0cycw7c/17:0cycw7c/16:0); CL(15:0cyclo/17:0cycw7c/17:0cycw7c/16:1(9Z)); CL(15:0cyclo/17:0cycw7c/17:0cycw7c/17:0cycw7c); CL(15:0cyclo/17:0cycw7c/17:0cycw7c/18:1(9Z)); CL(15:0cyclo/17:0cycw7c/17:0cycw7c/19:0cycv8c); CL(15:0cyclo/17:0cycw7c/18:1(9Z)/17:0cycw7c); CL(15:0cyclo/17:0cycw7c/18:1(9Z)/18:1(9Z)); CL(15:0cyclo/17:0cycw7c/19:0cycv8c/17:0cycw7c); CL(15:0cyclo/18:1(9Z)/14:0/15:0cyclo); CL(15:0cyclo/18:1(9Z)/14:0/18:1(9Z)); CL(15:0cyclo/18:1(9Z)/15:0cyclo/14:0); CL(15:0cyclo/18:1(9Z)/15:0cyclo/17:0cycw7c); CL(15:0cyclo/18:1(9Z)/15:0cyclo/18:1(9Z)); CL(15:0cyclo/18:1(9Z)/15:0cyclo/19:0cycv8c); CL(15:0cyclo/18:1(9Z)/16:0/16:0); CL(15:0cyclo/18:1(9Z)/16:0/18:1(9Z)); CL(15:0cyclo/18:1(9Z)/16:1(9Z)/16:1(9Z)); CL(15:0cyclo/18:1(9Z)/16:1(9Z)/18:1(9Z)); CL(15:0cyclo/18:1(9Z)/17:0cycw7c/15:0cyclo); CL(15:0cyclo/18:1(9Z)/17:0cycw7c/17:0cycw7c); CL(15:0cyclo/18:1(9Z)/17:0cycw7c/18:1(9Z)); CL(15:0cyclo/18:1(9Z)/18:1(9Z)/14:0); CL(15:0cyclo/18:1(9Z)/18:1(9Z)/15:0cyclo); CL(15:0cyclo/18:1(9Z)/18:1(9Z)/16:0); CL(15:0cyclo/18:1(9Z)/18:1(9Z)/16:1(9Z)); CL(15:0cyclo/18:1(9Z)/18:1(9Z)/17:0cycw7c); CL(15:0cyclo/18:1(9Z)/18:1(9Z)/18:1(9Z)); CL(15:0cyclo/18:1(9Z)/18:1(9Z)/19:0cycv8c); CL(15:0cyclo/18:1(9Z)/19:0cycv8c/15:0cyclo); CL(15:0cyclo/18:1(9Z)/19:0cycv8c/18:1(9Z)); CL(15:0cyclo/18:1(9Z)/19:0cycv8c/19:0cycv8c); CL(15:0cyclo/19:0cycv8c/14:0/15:0cyclo); CL(15:0cyclo/19:0cycv8c/14:0/19:0cycv8c); CL(15:0cyclo/19:0cycv8c/15:0cyclo/14:0); CL(15:0cyclo/19:0cycv8c/15:0cyclo/17:0cycw7c); CL(15:0cyclo/19:0cycv8c/15:0cyclo/19:0cycv8c); CL(15:0cyclo/19:0cycv8c/16:0/16:0); CL(15:0cyclo/19:0cycv8c/16:0/19:0cycv8c); CL(15:0cyclo/19:0cycv8c/16:1(9Z)/16:1(9Z)); CL(15:0cyclo/19:0cycv8c/16:1(9Z)/19:0cycv8c); CL(15:0cyclo/19:0cycv8c/17:0cycw7c/15:0cyclo); CL(15:0cyclo/19:0cycv8c/17:0cycw7c/17:0cycw7c); CL(15:0cyclo/19:0cycv8c/18:1(9Z)/18:1(9Z)); CL(15:0cyclo/19:0cycv8c/18:1(9Z)/19:0cycv8c); CL(15:0cyclo/19:0cycv8c/19:0cycv8c/14:0); CL(15:0cyclo/19:0cycv8c/19:0cycv8c/15:0cyclo); CL(15:0cyclo/19:0cycv8c/19:0cycv8c/16:0); CL(15:0cyclo/19:0cycv8c/19:0cycv8c/16:1(9Z)); CL(15:0cyclo/19:0cycv8c/19:0cycv8c/18:1(9Z)); CL(15:0cyclo/19:0cycv8c/19:0cycv8c/19:0cycv8c); CL(16:0/12:0/12:0/12:0); CL(16:0/14:0/14:0/16:0); CL(16:0/14:0/14:0/16:1(9Z)); CL(16:0/14:0/14:0/18:1(9Z)); CL(16:0/14:0/14:0/19:0cycv8c); CL(16:0/14:0/16:0/14:0); CL(16:0/14:0/16:1(9Z)/14:0); CL(16:0/14:0/16:1(9Z)/16:1(9Z)); CL(16:0/14:0/17:0cycw7c/17:0cycw7c); CL(16:0/14:0/18:1(9Z)/14:0); CL(16:0/14:0/18:1(9Z)/18:1(9Z)); CL(16:0/14:0/19:0cycv8c/14:0); CL(16:0/14:0/19:0cycv8c/19:0cycv8c); CL(16:0/15:0cyclo/14:0/15:0cyclo); CL(16:0/15:0cyclo/15:0cyclo/14:0); CL(16:0/15:0cyclo/15:0cyclo/16:1(9Z)); CL(16:0/15:0cyclo/15:0cyclo/17:0cycw7c); CL(16:0/15:0cyclo/15:0cyclo/18:1(9Z)); CL(16:0/15:0cyclo/15:0cyclo/19:0cycv8c); CL(16:0/15:0cyclo/16:0/16:0); CL(16:0/15:0cyclo/16:0/16:1(9Z)); CL(16:0/15:0cyclo/16:0/17:0cycw7c); CL(16:0/15:0cyclo/16:0/18:1(9Z)); CL(16:0/15:0cyclo/16:0/19:0cycv8c); CL(16:0/15:0cyclo/16:1(9Z)/15:0cyclo); CL(16:0/15:0cyclo/16:1(9Z)/16:0); CL(16:0/15:0cyclo/16:1(9Z)/16:1(9Z)); CL(16:0/15:0cyclo/17:0cycw7c/15:0cyclo); CL(16:0/15:0cyclo/17:0cycw7c/16:0); CL(16:0/15:0cyclo/17:0cycw7c/17:0cycw7c); CL(16:0/15:0cyclo/18:1(9Z)/15:0cyclo); CL(16:0/15:0cyclo/18:1(9Z)/16:0); CL(16:0/15:0cyclo/18:1(9Z)/18:1(9Z)); CL(16:0/15:0cyclo/19:0cycv8c/15:0cyclo); CL(16:0/15:0cyclo/19:0cycv8c/16:0); CL(16:0/15:0cyclo/19:0cycv8c/19:0cycv8c); CL(16:0/16:0/14:0/14:0); CL(16:0/16:0/14:0/16:1(9Z)); CL(16:0/16:0/14:0/17:0cycw7c); CL(16:0/16:0/14:0/18:1(9Z)); CL(16:0/16:0/14:0/19:0cycv8c); CL(16:0/16:0/16:0/16:1(9Z)); CL(16:0/16:0/16:0/17:0cycw7c); CL(16:0/16:0/16:0/18:1(9Z)); CL(16:0/16:0/16:0/19:0cycv8c); CL(16:0/16:0/16:1(9Z)/14:0); CL(16:0/16:0/16:1(9Z)/15:0cyclo); CL(16:0/16:0/16:1(9Z)/16:0); CL(16:0/16:0/16:1(9Z)/16:1(9Z)); CL(16:0/16:0/16:1(9Z)/17:0cycw7c); CL(16:0/16:0/16:1(9Z)/18:1(9Z)); CL(16:0/16:0/16:1(9Z)/19:0cycv8c); CL(16:0/16:0/17:0cycw7c/14:0); CL(16:0/16:0/17:0cycw7c/15:0cyclo); CL(16:0/16:0/17:0cycw7c/16:0); CL(16:0/16:0/17:0cycw7c/16:1(9Z)); CL(16:0/16:0/17:0cycw7c/17:0cycw7c); CL(16:0/16:0/17:0cycw7c/18:1(9Z)); CL(16:0/16:0/17:0cycw7c/19:0cycv8c); CL(16:0/16:0/18:1(9Z)/14:0); CL(16:0/16:0/18:1(9Z)/15:0cyclo); CL(16:0/16:0/18:1(9Z)/16:0); CL(16:0/16:0/18:1(9Z)/16:1(9Z)); CL(16:0/16:0/18:1(9Z)/17:0cycw7c); CL(16:0/16:0/18:1(9Z)/18:1(9Z)); CL(16:0/16:0/18:1(9Z)/19:0cycv8c); CL(16:0/16:0/19:0cycv8c/14:0); CL(16:0/16:0/19:0cycv8c/15:0cyclo); CL(16:0/16:0/19:0cycv8c/16:0); CL(16:0/16:0/19:0cycv8c/16:1(9Z)); CL(16:0/16:0/19:0cycv8c/17:0cycw7c); CL(16:0/16:0/19:0cycv8c/18:1(9Z)); CL(16:0/16:1(9Z)/14:0/14:0); CL(16:0/16:1(9Z)/14:0/16:0); CL(16:0/16:1(9Z)/14:0/16:1(9Z)); CL(16:0/16:1(9Z)/16:0/14:0); CL(16:0/16:1(9Z)/16:0/16:1(9Z)); CL(16:0/16:1(9Z)/16:0/17:0cycw7c); CL(16:0/16:1(9Z)/16:0/18:1(9Z)); CL(16:0/16:1(9Z)/16:0/19:0cycv8c); CL(16:0/16:1(9Z)/16:1(9Z)/14:0); CL(16:0/16:1(9Z)/16:1(9Z)/16:0); CL(16:0/16:1(9Z)/16:1(9Z)/16:1(9Z)); CL(16:0/16:1(9Z)/16:1(9Z)/17:0cycw7c); CL(16:0/16:1(9Z)/16:1(9Z)/18:1(9Z)); CL(16:0/16:1(9Z)/16:1(9Z)/19:0cycv8c); CL(16:0/16:1(9Z)/17:0cycw7c/16:0); CL(16:0/16:1(9Z)/17:0cycw7c/16:1(9Z)); CL(16:0/16:1(9Z)/17:0cycw7c/17:0cycw7c); CL(16:0/16:1(9Z)/18:1(9Z)/16:0); CL(16:0/16:1(9Z)/18:1(9Z)/16:1(9Z)); CL(16:0/16:1(9Z)/18:1(9Z)/18:1(9Z)); CL(16:0/16:1(9Z)/19:0cycv8c/16:0); CL(16:0/16:1(9Z)/19:0cycv8c/16:1(9Z)); CL(16:0/16:1(9Z)/19:0cycv8c/19:0cycv8c); CL(16:0/17:0cycw7c/14:0/16:0); CL(16:0/17:0cycw7c/14:0/17:0cycw7c); CL(16:0/17:0cycw7c/16:0/14:0); CL(16:0/17:0cycw7c/16:0/17:0cycw7c); CL(16:0/17:0cycw7c/16:1(9Z)/16:1(9Z)); CL(16:0/17:0cycw7c/16:1(9Z)/17:0cycw7c); CL(16:0/17:0cycw7c/17:0cycw7c/14:0); CL(16:0/17:0cycw7c/17:0cycw7c/16:1(9Z)); CL(16:0/17:0cycw7c/17:0cycw7c/17:0cycw7c); CL(16:0/17:0cycw7c/17:0cycw7c/18:1(9Z)); CL(16:0/17:0cycw7c/17:0cycw7c/19:0cycv8c); CL(16:0/17:0cycw7c/18:1(9Z)/17:0cycw7c); CL(16:0/17:0cycw7c/18:1(9Z)/18:1(9Z)); CL(16:0/17:0cycw7c/19:0cycv8c/17:0cycw7c); CL(16:0/17:0cycw7c/19:0cycv8c/19:0cycv8c); CL(16:0/18:1(9Z)/14:0/14:0); CL(16:0/18:1(9Z)/14:0/16:0); CL(16:0/18:1(9Z)/14:0/18:1(9Z)); CL(16:0/18:1(9Z)/16:0/14:0); CL(16:0/18:1(9Z)/16:0/17:0cycw7c); CL(16:0/18:1(9Z)/16:0/18:1(9Z)); CL(16:0/18:1(9Z)/16:0/19:0cycv8c); CL(16:0/18:1(9Z)/16:1(9Z)/16:1(9Z)); CL(16:0/18:1(9Z)/16:1(9Z)/18:1(9Z)); CL(16:0/18:1(9Z)/17:0cycw7c/16:0); CL(16:0/18:1(9Z)/17:0cycw7c/17:0cycw7c); CL(16:0/18:1(9Z)/17:0cycw7c/18:1(9Z)); CL(16:0/18:1(9Z)/18:1(9Z)/14:0); CL(16:0/18:1(9Z)/18:1(9Z)/16:0); CL(16:0/18:1(9Z)/18:1(9Z)/16:1(9Z)); CL(16:0/18:1(9Z)/18:1(9Z)/17:0cycw7c); CL(16:0/18:1(9Z)/18:1(9Z)/18:1(9Z)); CL(16:0/18:1(9Z)/18:1(9Z)/19:0cycv8c); CL(16:0/18:1(9Z)/19:0cycv8c/16:0); CL(16:0/18:1(9Z)/19:0cycv8c/18:1(9Z)); CL(16:0/18:1(9Z)/19:0cycv8c/19:0cycv8c); CL(16:0/19:0cycv8c/14:0/14:0); CL(16:0/19:0cycv8c/14:0/16:0)